MNXR192973: carnitine O-acetyltransferase

Reaction: (R)-carnitine + glycolyl-CoA = O-glycolyl-L-carnitine + CoA
Mass and charge balanced.
Compounds:
- (R)-carnitine (MNXM1105737; chebi:16347), C7H15NO3, charge 0, SMILES C[N+](C)(C)C[C@H](O)CC(=O)[O-]
- glycolyl-CoA (MNXM1132260; metacycM:CPD-22847), C23H34N7O18P3S, charge -4, SMILES CC(C)(COP(=O)([O-])OP(=O)([O-])OC[C@H]1O[C@@H](N2C=NC3=C2N=CN=C3N)[C@H](O)[C@@H]1OP(=O)([O-])[O-])[C@@H](O)C(=O)NCCC(=O)NCCSC(=O)CO
- O-glycolyl-L-carnitine (MNXM1132263; metacycM:CPD-22851), C9H17NO5, charge 0, SMILES C[N+](C)(C)C[C@@H](CC(=O)[O-])OC(=O)CO
- CoA (MNXM727276; chebi:57287), C21H32N7O16P3S, charge -4, SMILES CC(C)(COP(=O)([O-])OP(=O)([O-])OC[C@H]1O[C@@H](N2C=NC3=C2N=CN=C3N)[C@H](O)[C@@H]1OP(=O)([O-])[O-])[C@@H](O)C(=O)NCCC(=O)NCCS
EC numbers: 2.3.1.7 (carnitine O-acetyltransferase)

The same reaction in each source database:
- MetaCyc RXN-21226: glycolyl-CoA + L-carnitine <=> O-glycolyl-L-carnitine + coenzyme A
